Koduru2022 - Lactobacillus plantarum JDM1 (BioModels MODEL2210190007): Glutathione metabolism
Organism: Lactiplantibacillus plantarum JDM1
5 reactions and 7 genes.

reaction | equation | compartment | EC | gene rule | PMID
AMPTASECG: alanyl aminopeptidase (cys-gly) | Cys-Gly + H2O -> L-Cysteine + Glycine | cytosol | 3.4.11.2 | - | -
GTHS: glutathione synthetase | ATP + gamma-L-Glutamyl-L-cysteine + Glycine -> ADP + Reduced glutathione + H+ + Phosphate | cytosol | 6.3.2.3 | COBRAProtein826 | -
GTHP: glutathione peroxidase | 2 Reduced glutathione + Hydrogen peroxide -> Oxidized glutathione + 2 H2O | cytosol | 1.11.1.9 | COBRAProtein369 | -
GTHRD: glutathione-disulfide reductase | 2 Reduced glutathione + NADP+ <-> Oxidized glutathione + H+ + NADPH | cytosol | 1.8.1.7 | COBRAProtein370 or COBRAProtein373 or COBRAProtein371 or COBRAProtein372 | -
AMPTASEPG: aminopeptidase (pro-gly) | H2O + L-Prolinylglycine -> Glycine + L-Proline | cytosol | 3.4.11.2 | COBRAProtein793 | -

Genes: COBRAProtein369, COBRAProtein370, COBRAProtein373, COBRAProtein371, COBRAProtein372, COBRAProtein793, COBRAProtein826